Automatic matches of the figure's words to Homo sapiens gene names (unchecked): ITGB1BP2, SGK1, ACIN1, WNK1, XIAP, AR, MDM2, GAB2, CCND1, GSK3B, GSK3A, PTK6, FOXO1, PFKFB3, TBC1D4, HSP90AA1, PHLPP1, GATA2, TSC1, MTOR, BAD, TSC2, RPTOR, MLST8, SRC, BRCA1, PDK1, PDK2, DBT, PTEN, CDC37, RS1, MYD88, TIRAP, IGF1R, HBEGF, BCAP31, CD19, TLR4, SYK, LY96, GRB2

Caption: Evolutionary chart of human molecular pathway Akt. Blue color intensity reflects NGREAGG value, size of nodes is proportionate to averaged dN/dS score. Nodes where dN/dS information is missing are given in rhombic shape. Nodes where no NGREAGG values are available are shown in yellow. A number in brackets stands if the node has the same name but a different number of molecular participants in different pathways under analysis
Paper: Distinct Traits of Structural and Regulatory Evolutional Conservation of Human Genes with Specific Focus on Major Cancer Molecular Pathways. Galina Zakharova, et al. Cells. 2023 May;12(9). PMC10177184, F6
Pathway figure: Evolutionary chart of human molecular pathway Akt
